Relations of Homo sapiens FMNL3 in Comparative Toxicogenomics Database, through Pathway Commons
Gene-to-gene relations here were derived automatically, often by joining two papers through a shared chemical. They need not mean that one gene acts on the other.

FMNL3 has its expression controlled by TGFB1 [PMID 30165855].
FMNL3 is affected by 17beta-estradiol [PMID 30165855, 31614463]; Arsenic [PMID 25304211]; FR900359 [PMID 37730182]; N(alpha)-methyl-L-tryptophan [PMID 31054353]; Vincristine [PMID 23649840]; benzo[a]pyrene [PMID 22228805, 22316170, 32234424, 32417428]; benzo[e]pyrene [PMID 30157460]; cobalt dichloride [PMID 19320972]; hydroquinone O-beta-D-glucopyranoside [PMID 17103032]; levonorgestrel [PMID 19074003]; methapyrilene [PMID 30157460]; ozone [PMID 35430440]; paracetamol [PMID 22230336, 29067470]; perfluorooctanoic acid [PMID 36326898]; sodium arsenite [PMID 34032870]; sunitinib [PMID 31533062]; temozolomide [PMID 31758290]; testosterone undecanoate [PMID 19074003]; valproic acid [PMID 25979313]; zoledronic acid [PMID 24714768].